Wnt pathway
Roles of the Wnt Signaling Pathway in Head and Neck Squamous Cell Carcinoma. Jing Xie, et al. Front Mol Biosci. 2020;7:590912. PMC7814318, F1

Overview of the Wnt pathway. (A) Canonical pathway. Binding of Wnt to frizzled receptors activates disheveled (DVL), which disrupts the stability of the destruction complex, composed of Axin, APC, GSK3-β, CK1, and β-catenin. Subsequently, phosphorylation and degradation of β-catenin are inhibited, which allows the association of β-catenin with TCF transcription factors. In the absence of Wnt ligands, the complexes promote phosphorylation of β-catenin. Phosphorylated β-catenin becomes multiubiquitinated (Ub) and subsequently degraded in proteasomes (). (B) Non-canonical pathway. In the Wnt/Ca2+pathway, Wnt ligands bind to a complex consisting of Fzd, DVL, and G-proteins, leading to the activation of PLC, which cleaves phosphatidylinositol 4,5 biphosphate (PIP2) into diacylglycerol (DAG) and IP3. DAG activates PKC whereas IP3 promotes the release of intracellular Ca2+, which in turn activates CamKII and calcineurin (). Calcineurin activates NFAT to regulate cell migration and cell proliferation. In the PCP pathway, Wnt ligands bind to a complex consisting of Fzd, Ror2, and DVL, which mediates the activation of RhoA and ROCK, or activation of Rac and JNK signaling, to regulate cell polarity and migration.

Possible Homo sapiens genes, matched automatically to the figure's text: CDH1, CTNNB1, APC, RHOA, CDC42
Possible Mus musculus genes, matched automatically to the figure's text: Cdh1, Ctnnb1, Apc, pcp, Rhoa, Cdc42
